# accessory protein, multidrug efflux pump
KEGG ortholog K25859
Symbol: acrZ

[Genes in model organisms]
  Escherichia coli K-12 MG1655: acrZ
